Left side:
- IC-asc-C7-CoA [IC-asc-C7-CoA(4−)]: CHEBI:166976; formula C43H59N8O22P3S, charge -4; SMILES C[C@H](CCCCC(=O)SCCNC(=O)CCNC(=O)[C@H](O)C(C)(C)COP(=O)([O-])OP(=O)([O-])OC[C@H]1O[C@@H](n2cnc3c(N)ncnc32)[C@H](O)[C@@H]1OP(=O)([O-])[O-])O[C@@H]1O[C@@H](C)[C@H](OC(=O)c2c[nH]c3ccccc23)C[C@H]1O
- O2 [dioxygen]: CHEBI:15379; formula O2, charge 0; SMILES O=O
Right side:
- IC-asc-DeltaC7-CoA [IC-asc-ΔC7-CoA(4−)]: CHEBI:166977; formula C43H57N8O22P3S, charge -4; SMILES C[C@H](CC/C=C/C(=O)SCCNC(=O)CCNC(=O)[C@H](O)C(C)(C)COP(=O)([O-])OP(=O)([O-])OC[C@H]1O[C@@H](n2cnc3c(N)ncnc32)[C@H](O)[C@@H]1OP(=O)([O-])[O-])O[C@@H]1O[C@@H](C)[C@H](OC(=O)c2c[nH]c3ccccc23)C[C@H]1O
- H2O2 [hydrogen peroxide]: CHEBI:16240; formula H2O2, charge 0; SMILES OO
Reaction SMILES (left to right): C[C@H](CCCCC(=O)SCCNC(=O)CCNC(=O)[C@H](O)C(C)(C)COP(=O)([O-])OP(=O)([O-])OC[C@H]1O[C@@H](N2C=NC3=C2N=CN=C3N)[C@H](O)[C@@H]1OP(=O)([O-])[O-])O[C@@H]1O[C@@H](C)[C@H](OC(=O)/C2=C/NC3=C2C=CC=C3)C[C@H]1O.O=O>>C[C@H](CC/C=C/C(=O)SCCNC(=O)CCNC(=O)[C@H](O)C(C)(C)COP(=O)([O-])OP(=O)([O-])OC[C@H]1O[C@@H](N2C=NC3=C2N=CN=C3N)[C@H](O)[C@@H]1OP(=O)([O-])[O-])O[C@@H]1O[C@@H](C)[C@H](OC(=O)/C2=C/NC3=C2C=CC=C3)C[C@H]1O.[H]OO[H]
Status: approved, chemically balanced.

Enzymes curated in Swiss-Prot (2 proteins, 1 organisms):
- Caenorhabditis elegans: acox-1.1, Acyl-coenzyme A oxidase acox-1.1 (O62140; experimental; PMID:29863473); acox-3, Acyl-coenzyme A oxidase acox-3 (Q20992; experimental; PMID:29863473)

Literature: PMID:29863473

These participants make up RHEA:66232: IC-asc-C7-CoA + O2 = IC-asc-DeltaC7-CoA + H2O2
Gene Ontology function: GO:0003997 acyl-CoA oxidase activity
Specific form of: a 2,3-saturated acyl-CoA + O2 = a (2E)-enoyl-CoA + H2O2 (RHEA:38959)
